2-hydroxyhexadecanal (cpd34609) in ModelSEED biochemistry

formula C16H32O2, charge 0, mass 256.428; SMILES CCCCCCCCCCCCCC[C@@H](O)C=O; InChIKey BKBDVQVDRVGXKT-MRXNPFEDSA-N

Synonyms: (2R)-2-hydroxyhexadecanal; (2R)-hydroxyhexadecanal; (R)-2-hydroxyhexadecanal

MetaCyc CPD-14766; ChEBI 138635

Formed in:
- phytosphingosine-1-P <=> Phosphoethanolamine + 2-hydroxyhexadecanal (rxn45556, EC 4.1.2.27)
Consumed in:
- H2O + NAD + 2-hydroxyhexadecanal => NADH + 2 H+ + (R)-2-hydroxyhexadecanoate (rxn60272)